Reaction: H2O + Dalnigrein 7-O-beta-D-apiofuranosyl-(1->6)-beta-D-glucopyranoside <-> beta-D-Apiofuranosyl-(1->6)-D-glucose + 7-Hydroxyisoflavonoid (SABIO-RK)

Dalbergia nigrescens: beta-apiosyl-beta-glucosidase (EC 3.2.1.161), A3RF67. Source: Purification of an isoflavonoid 7-O-beta-apiosyl-glucoside beta-glycosidase and its substrates from Dalbergia nigrescens Kurz (PMID 16098548).
  - Dalnigrein 7-O-beta-D-apiofuranosyl-(1->6)-beta-D-glucopyranoside + H2O => 7-Hydroxyisoflavonoid + beta-D-Apiofuranosyl-(1->6)-D-glucose; tissue seed; rate law Michaelis-Menten; pH 5, 30 °C; kcat 334 s^-1, Km(Dalnigrein 7-O-beta-D-apiofuranosyl-(1->6)-beta-D-glucopyranoside) 0.0007 M, kcat/Km(Dalnigrein 7-O-beta-D-apiofuranosyl-(1->6)-beta-D-glucopyranoside) 4.4e+05 M^-1 s^-1